Pathway figure: Emerging roles of PKM2 in cell metabolism and cancer progression
Paper: Emerging roles of PKM2 in cell metabolism and cancer progression. Weibo Luo, et al. Trends Endocrinol Metab. ;23(11):560-566. PMC3466350, F1
Text mining of the figure suggests these Homo sapiens genes: SETD2, PKM, LDHA, PDK1, PAEP

Caption: Expression of PKM2 promotes glucose uptake and lactate production and inhibits O2 consumption in cancer cells, by coactivation of hypoxia-inducible factor 1 (HIF-1)-mediated gene transcription. Expression of the less active PKM2 dimer leads to the accumulation of upstream glycolytic metabolites, which include 3-phosphoglycerate (3-P-glycerate) that stimulates serine synthesis, and phosphoenopyruvate (PEP) and glucose-6-phosphate that stimulate the pentose phosphate pathway (PPP), thereby promoting macromolecule biosynthesis and inhibiting intracellular reactive oxygen species (ROS) generation. PKM2 also translocates into the nucleus to stimulate the activity of transcription factors including HIF-1, HIF-2, β-catenin, STAT3, and Oct-4, thereby increasing the expression of gene products that are required for tumor growth.
